Automatic matches of the figure's words to Homo sapiens gene names (unchecked): SMAD1, SMAD6, HES1, HEY1, HEY2, JAG1, PDGFB, FN1, SMAD3, SMAD7

Caption: Schematic of dysregulated TGF-β/BMP expression in AVM endothelial cells. Levels of both circulating and intracellular TGF-β1 were elevated in AVM patients when compared to controls while intracellular BMP-9 levels were lower in AVM patients. Protein levels of components of the ALK1 → Smad1/5/8 → Smad6 pathway were decreased in AVM patients despite an increase in mRNA levels while Smads downstream of TGF-β1 → ALK5 activation demonstrated normal mRNA expression and elevated protein levels.
Paper: Extracranial arteriovenous malformations demonstrate dysregulated TGF-β/BMP signaling and increased circulating TGF-β1. Ting Wei, et al. Sci Rep. 2022;12:16612. PMC9534897, F4
Pathway figure: Extracranial arteriovenous malformations demonstrate dysregulated TGFB/BMP signaling and increased circulating TGFB1
